Pathway: urea degradation
Organism: Pseudarthrobacter chlorophenolicus (strain ATCC 700700 / DSM 12829 / CIP 107037 / JCM 12360 / KCTC 9906 / NCIMB 13794 / A6) (Arthrobacter chlorophenolicus)

Class: Nitrogen metabolism

Sub-pathway: CO(2) and NH(3) from urea (urease route)
Step 1 of 1: Urease subunit gamma, gene ureA (Achl_0390), UniProt B8HA05, EC 3.5.1.5
  urea + 2 H2O + H(+) = hydrogencarbonate + 2 NH4(+) [RHEA:20557]
  Location: Cytoplasm
  Evidence for the pathway: by sequence model
Step 1 of 1: Urease subunit beta, gene ureB (Achl_0391), UniProt B8HA06, EC 3.5.1.5
  urea + 2 H2O + H(+) = hydrogencarbonate + 2 NH4(+) [RHEA:20557]
  Location: Cytoplasm
  Evidence for the pathway: by sequence model
Step 1 of 1: Urease subunit alpha, gene ureC (Achl_0392), UniProt B8HA07, EC 3.5.1.5
  urea + 2 H2O + H(+) = hydrogencarbonate + 2 NH4(+) [RHEA:20557]
  Cofactors: Ni cation
  Location: Cytoplasm
  Evidence for the pathway: by sequence model
